# ACX2, acyl-coenzyme A oxidase 2 (Arabidopsis thaliana)

Lipid-related gene in the LIPID MAPS Proteome Database (LMP009783). Gene ID 836635. UniProt O65201, F4KGI8.

Synonyms: acyl-CoA oxidase 2; ACYL-COA OXIDASE 2; ATACX2; MQN23.4; MQN23_4
Similarity: Belongs to the acyl-CoA oxidase family.
GO function: acyl-CoA dehydrogenase activity (IEA); acyl-CoA oxidase activity (IEA); flavin adenine dinucleotide binding (IEA)
GO process: fatty acid beta-oxidation (IEA)
GO component: peroxisome (IEA)
Domains: Acyl-CoA dehydrogenase/oxidase C-terminal; Acyl-CoA dehydrogenase/oxidase, N-terminal and middle domain; Acyl-CoA oxidase; Acyl-CoA oxidase, C-terminal; Acyl-CoA oxidase/dehydrogenase, central domain